A compound

Properties
  Formula: C7H5BrO4
  Exact mass: 231.9371
  Mol weight: 233.0162

Reactions
  3,4-Dihydroxybenzoate + NADPH + Bromide + Oxygen + 2 H+ <=> this compound + NADP+ + 2 H2O (R12019, EC 1.14.19.55)
  this compound + NADPH + Bromide + Oxygen + 2 H+ <=> 3,5-Dibromobenzene-1,2-diol + NADP+ + CO2 + 2 H2O (R12020, EC 1.14.19.55)

This compound is 3-Bromo-4,5-dihydroxybenzoate.
KEGG compound C21853
